Pathway figure: FKBP10 serves as an ERAD partitioning factor for mutant lysosomal enzymes
Paper: FKBP10 Depletion Enhances Glucocerebrosidase Proteostasis in Gaucher's Disease Fibroblasts. Derrick Sek Tong Ong, et al. Chem Biol. ;20(3):403-415. PMC3624024, Figure 7
Text mining of the figure suggests these Homo sapiens genes: FKBP10, SCARB2, OS9

Caption: FKBP10 serves as an ERAD partitioning factor for mutant lysosomal enzymes. In the model, the newly synthesized unfolded mutant lysosomal glycoenzyme encounters either FKBP10 or calnexin in the ER, resulting in its degradation or folding, respectively. FKBP10 bound-lysosomal glycoenzyme appears to associate with OS-9 that delivers misfolded lysosomal enzyme to the ERAD machinery for cytosolic dislocation and proteasome-mediated degradation. In the competitive pathway, the calnexin bound-lysosomal enzymes are folded into their native state, which enables LIMP-2 (or an equivalent trafficking receptor) binding and lysosomal trafficking.
